Pathway: LPS oligosaccharide biosynthesis
Organism: Mycobacterium tuberculosis (strain ATCC 25618 / H37Rv)

Class: Lipopolysaccharide biosynthesis

Member: Phosphoheptose isomerase, gene gmhA (Rv0113), UniProt P9WGG1, EC 5.3.1.28
  2 D-sedoheptulose 7-phosphate = D-glycero-alpha-D-manno-heptose 7-phosphate + D-glycero-beta-D-manno-heptose 7-phosphate [RHEA:27489] PMID:33257730
  Cofactors: Zn(2+)
  Location: Cytoplasm
  Evidence for the pathway: curator inference (PMID:33257730)
Member: D-glycero-alpha-D-manno-heptose 7-phosphate kinase, gene hddA (Rv0115), UniProt O53637, EC 2.7.1.168
  D-glycero-alpha-D-manno-heptose 7-phosphate + ATP = D-glycero-alpha-D-manno-heptose 1,7-bisphosphate + ADP + H(+) [RHEA:27570]
  Function: Catalyzes the phosphorylation of D-glycero-alpha-D-manno-heptose 7-phosphate at the C-1 position to form D-glycero-alpha-D-manno-heptose 1,7-bisphosphate (By similarity). Exhibits ATPase activity in vitro (PubMed:33412198).
  Evidence for the pathway: curator inference (PMID:33412198)
